aurachin B dehydrogenase
Rhea reaction RHEA:48720

Enzyme classification: EC 1.1.1.394, aurachin B dehydrogenase
Equation: aurachin B + NAD(+) + H2O = 4-hydroxy-2-methyl-3-oxo-4-[(2E,6E)-farnesyl]-3,4-dihydroquinoline 1-oxide + NADH
Participants:
- aurachin B [aurachin B(1−)]: CHEBI:90784; formula C25H32NO2, charge -1; SMILES CC(C)=CCC/C(C)=C/CC/C(C)=C/Cc1c([O-])c(C)[n+]([O-])c2ccccc12
- NAD(+) [NAD(1−)]: CHEBI:57540; formula C21H26N7O14P2, charge -1; SMILES NC(=O)c1ccc[n+]([C@@H]2O[C@H](COP(=O)([O-])OP(=O)([O-])OC[C@H]3O[C@@H](n4cnc5c(N)ncnc54)[C@H](O)[C@@H]3O)[C@@H](O)[C@H]2O)c1
- H2O [water]: CHEBI:15377; formula H2O, charge 0; SMILES O
- 4-hydroxy-2-methyl-3-oxo-4-[(2E,6E)-farnesyl]-3,4-dihydroquinoline 1-oxide [4-hydroxy-2-methyl-3-oxo-[(2E,6E)-farnesyl]-3,4-dihydroquinoline-1-oxide]: CHEBI:90785; formula C25H33NO3, charge 0; SMILES CC(C)=CCC/C(C)=C/CC/C(C)=C/CC1(O)C(=O)C(C)=[N+]([O-])c2ccccc21
- NADH [NADH(2−)]: CHEBI:57945; formula C21H27N7O14P2, charge -2; SMILES NC(=O)C1=CN([C@@H]2O[C@H](COP(=O)([O-])OP(=O)([O-])OC[C@H]3O[C@@H](n4cnc5c(N)ncnc54)[C@H](O)[C@@H]3O)[C@@H](O)[C@H]2O)C=CC1
Reaction SMILES (left to right): CC(C)=CCC/C(C)=C/CC/C(C)=C/CC1=C([O-])C(C)=[N+]([O-])C2=C1C=CC=C2.NC(=O)C1=CC=C[N+]([C@@H]2O[C@H](COP(=O)([O-])OP(=O)([O-])OC[C@H]3O[C@@H](N4C=NC5=C4N=CN=C5N)[C@H](O)[C@@H]3O)[C@@H](O)[C@H]2O)=C1.[H]O[H]>>CC(C)=CCC/C(C)=C/CC/C(C)=C/CC1(O)C(=O)C(C)=[N+]([O-])C2=C1C=CC=C2.NC(=O)C1=CN([C@@H]2O[C@H](COP(=O)([O-])OP(=O)([O-])OC[C@H]3O[C@@H](N4C=NC5=C4N=CN=C5N)[C@H](O)[C@@H]3O)[C@@H](O)[C@H]2O)C=CC1
Status: approved, chemically balanced.
Cross-references: KEGG R11148; MetaCyc RXN-17420
Comment: Multi-step reaction: RHEA:48724 and RHEA:48728.

Enzymes curated in Swiss-Prot (1 proteins, 1 organisms):
- Allostigmatella aurantiaca (Stigmatella aurantiaca): auaH, 4-hydroxy-2-methyl-3-oxo-4-farnesyl-3,4-dihydroquinoline-1-oxide ketoreductase (H1ZZB0; physiological direction right-to-left; experimental; PMID:22907798)

Literature: PMID:22907798
